Reactions and enzymes of one metabolic pathway
- thymidylate synthase (EC 2.1.1.45) [Homo sapiens TYMS; Mus musculus Tyms; Saccharomyces cerevisiae S288C CDC21; Escherichia coli K-12 thyA; Arabidopsis thaliana THY-1, THY-2; Bacillus subtilis subsp. subtilis str. 168 thyA1, thyA2]: 5,10-methylenetetrahydrofolate + dUMP = dihydrofolate + dTMP
   note: natural substrates
   ids: KEGG R02101; MetaCyc THYMIDYLATESYN-RXN; SABIO-RK 88; BRENDA BR43900,BS319728
- thymidine kinase (EC 2.7.1.21) [Homo sapiens TK1, TK2; Mus musculus Tk1, Tk2; Escherichia coli K-12 tdk; Arabidopsis thaliana TK1A, TK1B; Bacillus subtilis subsp. subtilis str. 168 tdk]; T2-induced deoxynucleotide kinase (EC 2.7.4.12); (deoxy)nucleoside-phosphate kinase (EC 2.7.4.13); thiamine-phosphate kinase (EC 2.7.4.16) [Escherichia coli K-12 thiL; Bacillus subtilis subsp. subtilis str. 168 thiL]; adenylate kinase (EC 2.7.4.3) [Homo sapiens AK1, AK2, AK5, AK6, AK7, AK8; Mus musculus Ak1, Ak2, Ak5, Ak6, Ak7, Ak8; Saccharomyces cerevisiae S288C ADK1, FAP7; Escherichia coli K-12 adk; Arabidopsis thaliana ADK, At5g47840, ADK2, ADK1, At5g35170, At2g39270, AAK6, At3g01820; Bacillus subtilis subsp. subtilis str. 168 adk]; nucleoside-phosphate kinase (EC 2.7.4.4) [Homo sapiens AK1, AK4, AK9; Mus musculus Ak1, Ak4, Ak9]; guanylate kinase (EC 2.7.4.8) [Homo sapiens GUK1; Mus musculus Guk1; Saccharomyces cerevisiae S288C GUK1; Escherichia coli K-12 gmk; Arabidopsis thaliana GK-1, GK-2, GK3; Bacillus subtilis subsp. subtilis str. 168 gmk]; dTMP kinase (EC 2.7.4.9) [Homo sapiens DTYMK; Mus musculus Dtymk; Saccharomyces cerevisiae S288C CDC8; Escherichia coli K-12 tmk; Arabidopsis thaliana ZEU1; Bacillus subtilis subsp. subtilis str. 168 tmk]: ATP + thiamine phosphate = ADP + thiamine diphosphate
   note: natural substrates
   ids: KEGG R00617,R02094; MetaCyc DTMPKI-RXN,THI-P-KIN-RXN; SABIO-RK 1007,14622,91; BRENDA BR47844,BR48076
- nucleoside-diphosphate kinase (EC 2.7.4.6) [Homo sapiens CMPK2, AK1, AK4, AK5, AK7, AK8, AK9, CMPK1, NME6, NME1, NME2, NME3; Mus musculus Cmpk2, Ak1, Ak4, Ak5, Ak7, Ak8, Ak9, Cmpk1, Nme6, Nme1, Nme2, Nme3; Saccharomyces cerevisiae S288C YNK1; Escherichia coli K-12 ndk; Arabidopsis thaliana NDK1, NDPK2, NDPK3, NDK4, At1g17410; Bacillus subtilis subsp. subtilis str. 168 ndk]: ATP + dTDP = ADP + dTTP
   note: natural substrates
   ids: KEGG R02093; MetaCyc DTDPKIN-RXN; SABIO-RK 423; BRENDA BS358250
- ribonucleoside-triphosphate reductase (formate) (EC 1.1.98.6) [Escherichia coli K-12 nrdD]: CTP + formate = dCTP + CO2 + H2O
   note: natural substrates
   ids: MetaCyc RXN0-723; BRENDA BS439364
- ribonucleoside-triphosphate reductase (formate) (EC 1.1.98.6) [Escherichia coli K-12 nrdD]: UTP + formate = dUTP + CO2 + H2O
   note: natural substrates
   ids: MetaCyc RXN0-724; BRENDA BS439976
- dCTP deaminase (EC 3.5.4.13) [Homo sapiens CDADC1; Mus musculus Cdadc1; Escherichia coli K-12 dcd]: dCTP + H2O = dUTP + NH3
   note: natural substrates
   ids: KEGG R02325; MetaCyc DCTP-DEAM-RXN; BRENDA BR22734
- dUTP diphosphatase (EC 3.6.1.23) [Homo sapiens DUT; Mus musculus Dut; Saccharomyces cerevisiae S288C DUT1; Escherichia coli K-12 dut, nudI; Arabidopsis thaliana DUT; Bacillus subtilis subsp. subtilis str. 168 yncF, yosS]; ATP diphosphatase (EC 3.6.1.8) [Escherichia coli K-12 mazG]; nucleotide diphosphatase (EC 3.6.1.9) [Homo sapiens ASMTL, ENPP1, ENPP3, NUDT15; Mus musculus Enpp1, Enpp3, Nudt15; Saccharomyces cerevisiae S288C NPP1, NPP2, YOR111W; Escherichia coli K-12 yhdE, nudI; Bacillus subtilis subsp. subtilis str. 168 maf]: dUTP + H2O = dUMP + diphosphate
   note: natural substrates
   ids: KEGG R02100; MetaCyc DUTP-PYROP-RXN; SABIO-RK 365; BRENDA BR22764
Gene names in square brackets are Swiss-Prot proteins with that EC number.

Pathway: pyrimidine deoxyribonucleotides de novo biosynthesis II (MetaCyc pathway; reactions matched in BKMS-react)